Pathway figure: NFKB signaling pathway
Paper: TAK1-TABs Complex: A Central Signalosome in Inflammatory Responses. Yan-Ran Xu, et al. Front Immunol. 2020;11:608976. PMC7813674, F1
Candidate Homo sapiens genes, from OCR of the figure and alias matching: TLR2, TLR8, TLR9, TLR4, TLR6, TLR5, TLR7, TLR3, TRADD, MYD88, TRAF2, TRAF5, IRAK4, TRAF6, TAB2, TAB3, TAB1, IRAK1

Caption: The NF-κB signaling pathway. Stimulation of TNFR1, IL-1R, and TLRs with their ligands promotes recruitments of the indicated adaptor proteins and E3 ligases, which catalyzes the synthesis of K63-linked polyubiquitin chains that preferentially bind to TAB2 and TAB3 subunits, resulting in the assembly and activation of TAK1-TABs complex. TAK1-TABs then phosphorylates IKKs, which activates transcription factor NF-κB and elicits the transcription of downstream genes.
